Compound: 2'-Phospho-cyclic ADP-ribose
KEGG compound C20742
Also called: cADPRP

[Properties]
* Formula: C15H22N5O16P3
* Exact mass: 621.0274
* Mol weight: 621.28

[Reactions]
* NADP+ <=> 2'-Phospho-cyclic ADP-ribose + Nicotinamide + H+ (R10631, EC 2.4.99.20)
* 2'-Phospho-cyclic ADP-ribose + Nicotinate + H+ <=> Nicotinic acid adenine dinucleotide phosphate (R10632, EC 2.4.99.20)

[Cross-references]
* PubChem: 254741210
